ME1 (Homo sapiens): relations recorded in PhosphoSitePlus

ME1 has its phosphorylation controlled by NEK1 [PMID 22499340, 22617229, 22673903, 24719451, 27251275, 31735643 and 2 more].